Curated chemical-gene interactions, Comparative Toxicogenomics Database
Organism: Homo sapiens

The compound results in increased activity of protein:
- HSD11B2 (PMID 31927052)

Compound: chlorotriphenylsilane (MeSH C077877)
